Clpx (MGI:MGI:1346017)
GO-CAM causal activity model. Organism: Mus musculus.

Annotated activities:
- Clpx has ATP binding [direct assay: PMID 10347188]
- Clpx has ATP hydrolysis activity [direct assay: PMID 10347188]
- Clpx has protein binding; input Clpp [physical interaction: PMID 10347188]
Other statements:
- Clpx (located in mitochondrial inner membrane) [high throughput direct assay: PMID 12865426]
- Clpx (located in mitochondrion (part of brain)) [high throughput direct assay: PMID 14651853]
- Clpx (located in mitochondrion (part of heart)) [high throughput direct assay: PMID 14651853]
- Clpx (located in mitochondrion (part of liver)) [high throughput direct assay: PMID 14651853]
- Clpx (located in mitochondrion (part of metanephros)) [high throughput direct assay: PMID 14651853]
- Clpx (located in mitochondrion) [high throughput direct assay: PMID 18614015]